spermidine biosynthesis II (MetaCyc pathway; reactions matched in BKMS-react)

1. ATP + L-aspartate = ADP + 4-phospho-L-aspartate
   enzyme: aspartate kinase (EC 2.7.2.4) [Saccharomyces cerevisiae S288C HOM3; Escherichia coli K-12 thrA, metL, lysC; Arabidopsis thaliana AK1, AK2, AK3, AKHSDH1, AKHSDH2; Bacillus subtilis subsp. subtilis str. 168 dapG, lysC, yclM]
   note: natural substrates
   ids: KEGG R00480; MetaCyc ASPARTATEKIN-RXN; SABIO-RK 912; BRENDA BR47827
2. carboxyspermidine = spermidine + CO2
   enzyme: carboxynorspermidine decarboxylase (EC 4.1.1.96)
   note: A pyridoxal 5'-phosphate enzyme. Part of a bacterial polyamine biosynthesis pathway. The enzyme is essential for biofilm formation in the bacterium |FRAME: TAX-666| |CITS: [19196710]|. The enzyme from |FRAME: TAX-197| only produces spermidine in vivo even though it also shows activity with carboxynorspermidine in vitro |CITS: [22025614]|.; natural substrates
   ids: KEGG R09081; MetaCyc RXN-11564; SABIO-RK 15692; BRENDA BR50202
3. carboxyspermidine + H2O + NADP+ = L-aspartate 4-semialdehyde + putrescine + NADPH + H+
   enzyme: carboxynorspermidine dehydrogenase (EC 1.4.1.B4); carboxynorspermidine synthase (EC 1.5.1.43)
   note: natural substrates
   ids: KEGG R09079; MetaCyc RXN-11566; BRENDA BR50244
4. L-aspartate 4-semialdehyde + phosphate + NADP+ = L-4-aspartyl phosphate + NADPH + H+
   enzyme: aspartate-semialdehyde dehydrogenase (EC 1.2.1.11) [Saccharomyces cerevisiae S288C HOM2; Escherichia coli K-12 asd; Bacillus subtilis subsp. subtilis str. 168 asd]
   note: natural substrates
   ids: KEGG R02291; MetaCyc ASPARTATE-SEMIALDEHYDE-DEHYDROGENASE-RXN; SABIO-RK 2255; BRENDA BR36772
Gene names in square brackets are Swiss-Prot proteins with that EC number.